Curated chemical-gene interactions, Comparative Toxicogenomics Database
Organism: Mus musculus

Interactions in context:
- CES1 protein results in increased hydrolysis of the compound (PMID 16387282)

Compound: bioresmethrin (MeSH C002842)
